# glucuronate-2-sulfatase
EC 3.1.6.18
Class: Hydrolases > Acting on ester bonds > Sulfuric-ester hydrolases
Systematic name: polysaccharide-2-O-sulfo-D-glucuronate 2-sulfohydrolase
Also called: glucurono-2-sulfatase

Reaction:
Hydrolysis of the 2-sulfate groups of the 2-O-sulfo-D-glucuronate residues of chondroitin sulfate, heparin and heparitin sulfate

Reactions in KEGG:
G13039 + H2O <=> G13040 + Sulfate (R07817)

Pathways:
Glycosaminoglycan degradation (map00531)
Metabolic pathways (map01100)

Comment:
Does not act on iduronate 2-sulfate residues (cf. EC 3.1.6.13 iduronate-2-sulfatase)

History:
EC 3.1.6.18 created 1989

References:
Shaklee PN et al. A sulfatase specific for glucuronic acid 2-sulfate residues in glycosaminoglycans. J Biol Chem 260:9146-9 (1985) PMID:4019466
